Nucleoredoxin (gene NXN, UniProt A6QLU8, BMDBP01023)

Organism: Bos taurus
Type: enzyme
EC: 1.8.1.8
General function: Posttranslational modification, protein turnover, chaperones
Specific function: Functions as a redox-dependent negative regulator of the Wnt signaling pathway, possibly by preventing ubiquitination of DVL3 by the BCR(KLHL12) complex. May also function as a transcriptional regulator act as a regulator of protein phosphatase 2A (PP2A) (By similarity).

Associated metabolites:
NAD